Pathway: riboflavin biosynthesis
Organism: Chlamydia felis (strain Fe/C-56) (Chlamydophila felis)

Class: Cofactor biosynthesis

Sub-pathway: riboflavin from 2-hydroxy-3-oxobutyl phosphate and 5-amino-6-(D-ribitylamino)uracil
Step 1 of 2: 6,7-dimethyl-8-ribityllumazine synthase, gene ribH (CF0120), UniProt Q255Z6, EC 2.5.1.78
  (2S)-2-hydroxy-3-oxobutyl phosphate + 5-amino-6-(D-ribitylamino)uracil = 6,7-dimethyl-8-(1-D-ribityl)lumazine + phosphate + 2 H2O + H(+) [RHEA:26152]
  Function: Catalyzes the formation of 6,7-dimethyl-8-ribityllumazine by condensation of 5-amino-6-(D-ribitylamino)uracil with 3,4-dihydroxy-2-butanone 4-phosphate. This is the penultimate step in the biosynthesis of riboflavin.
  Evidence for the pathway: by sequence model
